Reconstructed hydrogenotrophic methanogenesis metabolic pathway with associated carbon fixation through the reductive Acetyl-CoA pathway, methane metabolism and coenzyme biosynthesis by Methanobacterium sp
Effects of set cathode potentials on microbial electrosynthesis system performance and biocathode methanogen function at a metatranscriptional level. Ala’a Ragab, et al. Sci Rep. 2020;10:19824. PMC7666199, Figure 4

Reconstructed hydrogenotrophic methanogenesis metabolic pathway with associated carbon fixation through the reductive Acetyl-CoA pathway, methane metabolism and coenzyme biosynthesis by Methanobacterium sp. strain 34x. Supplementary Table details the genes and enzymes associated with each protein shown in the model. The average expression for the three conditions is color coded in transcripts per million (TPM). The red numbering denotes different steps in the hydrogenotrophic methanogenesis pathway, detailed in Supplementary Table . Fdox, oxidized ferredoxin; Fdred, reduced ferredoxin; F420, coenzyme F420; MFR methanofuran; THMPT tetrahydromethanopterin.

Possible Homo sapiens genes, matched automatically to the figure's text: COMA, POR, MTR
